A KEGG ortholog group

[Functional classification]
  KEGG Orthology (KO) > Not Included in Pathway or Brite > Unclassified: metabolism > Enzymes with EC numbers

Name of this ortholog: choline trimethylamine-lyase activating enzyme
KEGG ortholog K20037
Symbol: cutD
EC: 1.97.1.-

[Cross-references]
  COG: COG1180

[References]
  Craciun S and Balskus EP. Microbial conversion of choline to trimethylamine requires a glycyl radical enzyme. Proc Natl Acad Sci U S A 109:21307-12 (2012) PMID:23151509
